mtmr14 (ZFIN:ZDB-GENE-030131-2649)
GO-CAM causal activity model. Organism: Danio rerio.

Annotated activities:
- mtmr14 acts causally upstream of or within musculoskeletal movement [mutant phenotype: PMID 20400459]
- mtmr14 acts causally upstream of or within regulation of autophagy [genetic interaction: PMID 20400459]
- mtmr14 acts causally upstream of or within chordate embryonic development [genetic interaction: PMID 20400459]
- mtmr14 acts causally upstream of or within muscle cell cellular homeostasis [genetic interaction: PMID 20400459]